MNXR154589: Allantoate amidinohydrolase

Reaction: S-ureidoglycine + CO2 + NH4(+) = allantoate + H2O
Not balanced or not checked.
Compounds:
- S-ureidoglycine (MNXM1094428; biggM:urdgci)
- CO2 (MNXM13; chebi:16526), CO2, charge 0, SMILES O=C=O
- NH4(+) (MNXM729302; chebi:28938), H4N, charge 1, SMILES [H][N+]([H])([H])[H]
- allantoate (MNXM584; chebi:17536), C4H7N4O4, charge -1, SMILES NC(=O)NC(NC(N)=O)C(=O)[O-]
- H2O (WATER; mnx:WATER), H2O, charge 0, SMILES [H]O[H]

The same reaction in each source database:
- BiGG ALLTAMH2 (Allantoate amidinohydrolase): CO2 CO2 + Ammonium + S-ureidoglycine = Allantoate + 2 H+ + H2O H2O
